# KHDC3L-NLRP5-OOEP-TLE6 complex

Organism: Homo sapiens
Source: CORUM
Cell line: Oocytes
Purification: coimmunoprecipitation
Reference: PMID 25542835

Subunits (4):
- OOEP (oocyte expressed protein): Oocyte-expressed protein homolog
- NLRP5 (NLR family pyrin domain containing 5): NACHT, LRR and PYD domains-containing protein 5
- KHDC3L (KH domain containing 3 like, subcortical maternal complex member): KH domain-containing protein 3
- TLE6 (TLE family member 6, subcortical maternal complex member): Transducin-like enhancer protein 6

Synonyms: Subcortical maternal complex
Functions: embryo development
